MNXR143770: formate dehydrogenase (menaquinone)

Reaction: PMF (MNXM01) [side 1] + CO2 (MNXM13) [side 1] + a menaquinol (MNXM736185) [side 2] = PMF (MNXM01) [side 2] + formate (MNXM39) [side 1] + a menaquinone (MNXM732747) [side 2]
Not balanced or not checked. Transport between compartments.
Compounds:
- PMF (MNXM01; mnx:PMF), H, charge 1, SMILES [H+]
- CO2 (MNXM13; chebi:16526), CO2, charge 0, SMILES O=C=O
- a menaquinol (MNXM736185; metacycM:Menaquinols), C16H17O2*, charge 0, SMILES [*]C/C(C)=C/CC1=C(C)C(O)=C2C=CC=CC2=C1O
- formate (MNXM39; chebi:15740), CHO2, charge -1, SMILES [H]C(=O)[O-]
- a menaquinone (MNXM732747; metacycM:Menaquinones), C16H15O2*, charge 0, SMILES [*]C/C(C)=C/CC1=C(C)C(=O)C2=CC=CC=C2C1=O
EC numbers: 1.1.5.6 (Transferred entry: 1.17.5.3); 1.17.5.3 (formate dehydrogenase-N)

The same reaction in each source database:
- MetaCyc FORMATEDEHYDROG-RXN (formate dehydrogenase (menaquinone)): a menaquinone [inside] + 2 H+ [inside] + formate [outside] => a menaquinol [inside] + CO2 [outside] + H+ [outside]
- ModelSEED rxn19717 (formate dehydrogenase (menaquinone); FORMATEDEHYDROG-RXN.cp; Formate dehydrogenase): Formate [inside] + 2 H+ [outside] + Menaquinones [outside] = CO2 [inside] + H+ [inside] + Menaquinols [outside]
- ModelSEED rxn27863 (Formate dehydrogenase; FORMATEDEHYDROG-RXN.ce; formate dehydrogenase (menaquinone)): Formate [inside] + 2 H+ [outside] + Menaquinones [outside] = CO2 [inside] + H+ [inside] + Menaquinols [outside]
- ModelSEED rxn37680 (formate dehydrogenase (menaquinone); FORMATEDEHYDROG-RXN.cw; Formate dehydrogenase): Formate [inside] + 2 H+ [outside] + Menaquinones [outside] = CO2 [inside] + H+ [inside] + Menaquinols [outside]
- ModelSEED rxn46636 (formate dehydrogenase (menaquinone)): Formate [outside] + 2 H+ [inside] + Menaquinones [inside] = CO2 [outside] + H+ [outside] + Menaquinols [inside]
